trichostatin A (part 16 of 20)
Homo sapiens, Comparative Toxicogenomics Database, MeSH C012589

- [NOG protein co-treated with trichostatin A co-treated with dorsomorphin co-treated with 4-(5-benzo(1,3)dioxol-5-yl-4-pyridin-2-yl-1H-imidazol-2-yl)benzamide] results in decreased expression of TVP23A mRNA (PMID 27188386)
- [NOG protein co-treated with trichostatin A co-treated with dorsomorphin co-treated with 4-(5-benzo(1,3)dioxol-5-yl-4-pyridin-2-yl-1H-imidazol-2-yl)benzamide] results in decreased expression of TYRO3 mRNA (PMID 27188386)
- [NOG protein co-treated with trichostatin A co-treated with dorsomorphin co-treated with 4-(5-benzo(1,3)dioxol-5-yl-4-pyridin-2-yl-1H-imidazol-2-yl)benzamide] results in decreased expression of UBE2E1 mRNA (PMID 27188386)
- [NOG protein co-treated with trichostatin A co-treated with dorsomorphin co-treated with 4-(5-benzo(1,3)dioxol-5-yl-4-pyridin-2-yl-1H-imidazol-2-yl)benzamide] results in decreased expression of UBE2E2 mRNA (PMID 27188386)
- [NOG protein co-treated with trichostatin A co-treated with dorsomorphin co-treated with 4-(5-benzo(1,3)dioxol-5-yl-4-pyridin-2-yl-1H-imidazol-2-yl)benzamide] results in decreased expression of UBE2I mRNA (PMID 27188386)
- [NOG protein co-treated with trichostatin A co-treated with dorsomorphin co-treated with 4-(5-benzo(1,3)dioxol-5-yl-4-pyridin-2-yl-1H-imidazol-2-yl)benzamide] results in decreased expression of UBE2J1 mRNA (PMID 27188386)
- [NOG protein co-treated with trichostatin A co-treated with dorsomorphin co-treated with 4-(5-benzo(1,3)dioxol-5-yl-4-pyridin-2-yl-1H-imidazol-2-yl)benzamide] results in decreased expression of UBE2W mRNA (PMID 27188386)
- [NOG protein co-treated with trichostatin A co-treated with dorsomorphin co-treated with 4-(5-benzo(1,3)dioxol-5-yl-4-pyridin-2-yl-1H-imidazol-2-yl)benzamide] results in decreased expression of UBR5 mRNA (PMID 27188386)
- [NOG protein co-treated with trichostatin A co-treated with dorsomorphin co-treated with 4-(5-benzo(1,3)dioxol-5-yl-4-pyridin-2-yl-1H-imidazol-2-yl)benzamide] results in decreased expression of UHMK1 mRNA (PMID 27188386)
- [NOG protein co-treated with trichostatin A co-treated with dorsomorphin co-treated with 4-(5-benzo(1,3)dioxol-5-yl-4-pyridin-2-yl-1H-imidazol-2-yl)benzamide] results in decreased expression of UMAD1 mRNA (PMID 27188386)
- [NOG protein co-treated with trichostatin A co-treated with dorsomorphin co-treated with 4-(5-benzo(1,3)dioxol-5-yl-4-pyridin-2-yl-1H-imidazol-2-yl)benzamide] results in decreased expression of UNC5D mRNA (PMID 27188386)
- [NOG protein co-treated with trichostatin A co-treated with dorsomorphin co-treated with 4-(5-benzo(1,3)dioxol-5-yl-4-pyridin-2-yl-1H-imidazol-2-yl)benzamide] results in decreased expression of UPP1 mRNA (PMID 27188386)
- [NOG protein co-treated with trichostatin A co-treated with dorsomorphin co-treated with 4-(5-benzo(1,3)dioxol-5-yl-4-pyridin-2-yl-1H-imidazol-2-yl)benzamide] results in decreased expression of USP34 mRNA (PMID 27188386)
- [NOG protein co-treated with trichostatin A co-treated with dorsomorphin co-treated with 4-(5-benzo(1,3)dioxol-5-yl-4-pyridin-2-yl-1H-imidazol-2-yl)benzamide] results in decreased expression of USP42 mRNA (PMID 27188386)
- [NOG protein co-treated with trichostatin A co-treated with dorsomorphin co-treated with 4-(5-benzo(1,3)dioxol-5-yl-4-pyridin-2-yl-1H-imidazol-2-yl)benzamide] results in decreased expression of USP44 mRNA (PMID 27188386)
- [NOG protein co-treated with trichostatin A co-treated with dorsomorphin co-treated with 4-(5-benzo(1,3)dioxol-5-yl-4-pyridin-2-yl-1H-imidazol-2-yl)benzamide] results in decreased expression of USP49 mRNA (PMID 27188386)
- [NOG protein co-treated with trichostatin A co-treated with dorsomorphin co-treated with 4-(5-benzo(1,3)dioxol-5-yl-4-pyridin-2-yl-1H-imidazol-2-yl)benzamide] results in decreased expression of VAMP1 mRNA (PMID 27188386)
- [NOG protein co-treated with trichostatin A co-treated with dorsomorphin co-treated with 4-(5-benzo(1,3)dioxol-5-yl-4-pyridin-2-yl-1H-imidazol-2-yl)benzamide] results in decreased expression of VAPB mRNA (PMID 27188386)
- [NOG protein co-treated with trichostatin A co-treated with dorsomorphin co-treated with 4-(5-benzo(1,3)dioxol-5-yl-4-pyridin-2-yl-1H-imidazol-2-yl)benzamide] results in decreased expression of VAT1L mRNA (PMID 27188386)
- [NOG protein co-treated with trichostatin A co-treated with dorsomorphin co-treated with 4-(5-benzo(1,3)dioxol-5-yl-4-pyridin-2-yl-1H-imidazol-2-yl)benzamide] results in decreased expression of VEZT mRNA (PMID 27188386)
- [NOG protein co-treated with trichostatin A co-treated with dorsomorphin co-treated with 4-(5-benzo(1,3)dioxol-5-yl-4-pyridin-2-yl-1H-imidazol-2-yl)benzamide] results in decreased expression of VOPP1 mRNA (PMID 27188386)
- [NOG protein co-treated with trichostatin A co-treated with dorsomorphin co-treated with 4-(5-benzo(1,3)dioxol-5-yl-4-pyridin-2-yl-1H-imidazol-2-yl)benzamide] results in decreased expression of VPS37A mRNA (PMID 27188386)
- [NOG protein co-treated with trichostatin A co-treated with dorsomorphin co-treated with 4-(5-benzo(1,3)dioxol-5-yl-4-pyridin-2-yl-1H-imidazol-2-yl)benzamide] results in decreased expression of VPS37D mRNA (PMID 27188386)
- [NOG protein co-treated with trichostatin A co-treated with dorsomorphin co-treated with 4-(5-benzo(1,3)dioxol-5-yl-4-pyridin-2-yl-1H-imidazol-2-yl)benzamide] results in decreased expression of VPS50 mRNA (PMID 27188386)
- [NOG protein co-treated with trichostatin A co-treated with dorsomorphin co-treated with 4-(5-benzo(1,3)dioxol-5-yl-4-pyridin-2-yl-1H-imidazol-2-yl)benzamide] results in decreased expression of VSNL1 mRNA (PMID 27188386)
- [NOG protein co-treated with trichostatin A co-treated with dorsomorphin co-treated with 4-(5-benzo(1,3)dioxol-5-yl-4-pyridin-2-yl-1H-imidazol-2-yl)benzamide] results in decreased expression of WAC mRNA (PMID 27188386)
- [NOG protein co-treated with trichostatin A co-treated with dorsomorphin co-treated with 4-(5-benzo(1,3)dioxol-5-yl-4-pyridin-2-yl-1H-imidazol-2-yl)benzamide] results in decreased expression of WASF1 mRNA (PMID 27188386)
- [NOG protein co-treated with trichostatin A co-treated with dorsomorphin co-treated with 4-(5-benzo(1,3)dioxol-5-yl-4-pyridin-2-yl-1H-imidazol-2-yl)benzamide] results in decreased expression of WASF3 mRNA (PMID 27188386)
- [NOG protein co-treated with trichostatin A co-treated with dorsomorphin co-treated with 4-(5-benzo(1,3)dioxol-5-yl-4-pyridin-2-yl-1H-imidazol-2-yl)benzamide] results in decreased expression of WDFY1 mRNA (PMID 27188386)
- [NOG protein co-treated with trichostatin A co-treated with dorsomorphin co-treated with 4-(5-benzo(1,3)dioxol-5-yl-4-pyridin-2-yl-1H-imidazol-2-yl)benzamide] results in decreased expression of WDHD1 mRNA (PMID 27188386)
- [NOG protein co-treated with trichostatin A co-treated with dorsomorphin co-treated with 4-(5-benzo(1,3)dioxol-5-yl-4-pyridin-2-yl-1H-imidazol-2-yl)benzamide] results in decreased expression of WDR76 mRNA (PMID 27188386)
- [NOG protein co-treated with trichostatin A co-treated with dorsomorphin co-treated with 4-(5-benzo(1,3)dioxol-5-yl-4-pyridin-2-yl-1H-imidazol-2-yl)benzamide] results in decreased expression of WIPF1 mRNA (PMID 27188386)
- [NOG protein co-treated with trichostatin A co-treated with dorsomorphin co-treated with 4-(5-benzo(1,3)dioxol-5-yl-4-pyridin-2-yl-1H-imidazol-2-yl)benzamide] results in decreased expression of WNK1 mRNA (PMID 27188386)
- [NOG protein co-treated with trichostatin A co-treated with dorsomorphin co-treated with 4-(5-benzo(1,3)dioxol-5-yl-4-pyridin-2-yl-1H-imidazol-2-yl)benzamide] results in decreased expression of WNK3 mRNA (PMID 27188386)
- [NOG protein co-treated with trichostatin A co-treated with dorsomorphin co-treated with 4-(5-benzo(1,3)dioxol-5-yl-4-pyridin-2-yl-1H-imidazol-2-yl)benzamide] results in decreased expression of WNT5B mRNA (PMID 27188386)
- [NOG protein co-treated with trichostatin A co-treated with dorsomorphin co-treated with 4-(5-benzo(1,3)dioxol-5-yl-4-pyridin-2-yl-1H-imidazol-2-yl)benzamide] results in decreased expression of WSCD1 mRNA (PMID 27188386)
- [NOG protein co-treated with trichostatin A co-treated with dorsomorphin co-treated with 4-(5-benzo(1,3)dioxol-5-yl-4-pyridin-2-yl-1H-imidazol-2-yl)benzamide] results in decreased expression of XYLT1 mRNA (PMID 27188386)
- [NOG protein co-treated with trichostatin A co-treated with dorsomorphin co-treated with 4-(5-benzo(1,3)dioxol-5-yl-4-pyridin-2-yl-1H-imidazol-2-yl)benzamide] results in decreased expression of YEATS4 mRNA (PMID 27188386)
- [NOG protein co-treated with trichostatin A co-treated with dorsomorphin co-treated with 4-(5-benzo(1,3)dioxol-5-yl-4-pyridin-2-yl-1H-imidazol-2-yl)benzamide] results in decreased expression of YPEL1 mRNA (PMID 27188386)
- [NOG protein co-treated with trichostatin A co-treated with dorsomorphin co-treated with 4-(5-benzo(1,3)dioxol-5-yl-4-pyridin-2-yl-1H-imidazol-2-yl)benzamide] results in decreased expression of YPEL2 mRNA (PMID 27188386)
- [NOG protein co-treated with trichostatin A co-treated with dorsomorphin co-treated with 4-(5-benzo(1,3)dioxol-5-yl-4-pyridin-2-yl-1H-imidazol-2-yl)benzamide] results in decreased expression of ZBED6 mRNA (PMID 27188386)
- [NOG protein co-treated with trichostatin A co-treated with dorsomorphin co-treated with 4-(5-benzo(1,3)dioxol-5-yl-4-pyridin-2-yl-1H-imidazol-2-yl)benzamide] results in decreased expression of ZBTB16 mRNA (PMID 27188386)
- [NOG protein co-treated with trichostatin A co-treated with dorsomorphin co-treated with 4-(5-benzo(1,3)dioxol-5-yl-4-pyridin-2-yl-1H-imidazol-2-yl)benzamide] results in decreased expression of ZBTB21 mRNA (PMID 27188386)
- [NOG protein co-treated with trichostatin A co-treated with dorsomorphin co-treated with 4-(5-benzo(1,3)dioxol-5-yl-4-pyridin-2-yl-1H-imidazol-2-yl)benzamide] results in decreased expression of ZBTB26 mRNA (PMID 27188386)
- [NOG protein co-treated with trichostatin A co-treated with dorsomorphin co-treated with 4-(5-benzo(1,3)dioxol-5-yl-4-pyridin-2-yl-1H-imidazol-2-yl)benzamide] results in decreased expression of ZBTB46 mRNA (PMID 27188386)
- [NOG protein co-treated with trichostatin A co-treated with dorsomorphin co-treated with 4-(5-benzo(1,3)dioxol-5-yl-4-pyridin-2-yl-1H-imidazol-2-yl)benzamide] results in decreased expression of ZC3H12C mRNA (PMID 27188386)
- [NOG protein co-treated with trichostatin A co-treated with dorsomorphin co-treated with 4-(5-benzo(1,3)dioxol-5-yl-4-pyridin-2-yl-1H-imidazol-2-yl)benzamide] results in decreased expression of ZDHHC2 mRNA (PMID 27188386)
- [NOG protein co-treated with trichostatin A co-treated with dorsomorphin co-treated with 4-(5-benzo(1,3)dioxol-5-yl-4-pyridin-2-yl-1H-imidazol-2-yl)benzamide] results in decreased expression of ZEB1-AS1 mRNA (PMID 27188386)
- [NOG protein co-treated with trichostatin A co-treated with dorsomorphin co-treated with 4-(5-benzo(1,3)dioxol-5-yl-4-pyridin-2-yl-1H-imidazol-2-yl)benzamide] results in decreased expression of ZEB1 mRNA (PMID 27188386)
- [NOG protein co-treated with trichostatin A co-treated with dorsomorphin co-treated with 4-(5-benzo(1,3)dioxol-5-yl-4-pyridin-2-yl-1H-imidazol-2-yl)benzamide] results in decreased expression of ZFHX4 mRNA (PMID 27188386)
- [NOG protein co-treated with trichostatin A co-treated with dorsomorphin co-treated with 4-(5-benzo(1,3)dioxol-5-yl-4-pyridin-2-yl-1H-imidazol-2-yl)benzamide] results in decreased expression of ZFP14 mRNA (PMID 27188386)
- [NOG protein co-treated with trichostatin A co-treated with dorsomorphin co-treated with 4-(5-benzo(1,3)dioxol-5-yl-4-pyridin-2-yl-1H-imidazol-2-yl)benzamide] results in decreased expression of ZFP2 mRNA (PMID 27188386)
- [NOG protein co-treated with trichostatin A co-treated with dorsomorphin co-treated with 4-(5-benzo(1,3)dioxol-5-yl-4-pyridin-2-yl-1H-imidazol-2-yl)benzamide] results in decreased expression of ZFP30 mRNA (PMID 27188386)
- [NOG protein co-treated with trichostatin A co-treated with dorsomorphin co-treated with 4-(5-benzo(1,3)dioxol-5-yl-4-pyridin-2-yl-1H-imidazol-2-yl)benzamide] results in decreased expression of ZFP37 mRNA (PMID 27188386)
- [NOG protein co-treated with trichostatin A co-treated with dorsomorphin co-treated with 4-(5-benzo(1,3)dioxol-5-yl-4-pyridin-2-yl-1H-imidazol-2-yl)benzamide] results in decreased expression of ZFP69B mRNA (PMID 27188386)
- [NOG protein co-treated with trichostatin A co-treated with dorsomorphin co-treated with 4-(5-benzo(1,3)dioxol-5-yl-4-pyridin-2-yl-1H-imidazol-2-yl)benzamide] results in decreased expression of ZFR mRNA (PMID 27188386)
- [NOG protein co-treated with trichostatin A co-treated with dorsomorphin co-treated with 4-(5-benzo(1,3)dioxol-5-yl-4-pyridin-2-yl-1H-imidazol-2-yl)benzamide] results in decreased expression of ZFYVE16 mRNA (PMID 27188386)
- [NOG protein co-treated with trichostatin A co-treated with dorsomorphin co-treated with 4-(5-benzo(1,3)dioxol-5-yl-4-pyridin-2-yl-1H-imidazol-2-yl)benzamide] results in decreased expression of ZIC2 mRNA (PMID 27188386)
- [NOG protein co-treated with trichostatin A co-treated with dorsomorphin co-treated with 4-(5-benzo(1,3)dioxol-5-yl-4-pyridin-2-yl-1H-imidazol-2-yl)benzamide] results in decreased expression of ZKSCAN5 mRNA (PMID 27188386)
- [NOG protein co-treated with trichostatin A co-treated with dorsomorphin co-treated with 4-(5-benzo(1,3)dioxol-5-yl-4-pyridin-2-yl-1H-imidazol-2-yl)benzamide] results in decreased expression of ZMYM5 mRNA (PMID 27188386)
- [NOG protein co-treated with trichostatin A co-treated with dorsomorphin co-treated with 4-(5-benzo(1,3)dioxol-5-yl-4-pyridin-2-yl-1H-imidazol-2-yl)benzamide] results in decreased expression of ZMYM6 mRNA (PMID 27188386)
- [NOG protein co-treated with trichostatin A co-treated with dorsomorphin co-treated with 4-(5-benzo(1,3)dioxol-5-yl-4-pyridin-2-yl-1H-imidazol-2-yl)benzamide] results in decreased expression of ZMYND11 mRNA (PMID 27188386)
- [NOG protein co-treated with trichostatin A co-treated with dorsomorphin co-treated with 4-(5-benzo(1,3)dioxol-5-yl-4-pyridin-2-yl-1H-imidazol-2-yl)benzamide] results in decreased expression of ZNF101 mRNA (PMID 27188386)
- [NOG protein co-treated with trichostatin A co-treated with dorsomorphin co-treated with 4-(5-benzo(1,3)dioxol-5-yl-4-pyridin-2-yl-1H-imidazol-2-yl)benzamide] results in decreased expression of ZNF214 mRNA (PMID 27188386)
- [NOG protein co-treated with trichostatin A co-treated with dorsomorphin co-treated with 4-(5-benzo(1,3)dioxol-5-yl-4-pyridin-2-yl-1H-imidazol-2-yl)benzamide] results in decreased expression of ZNF219 mRNA (PMID 27188386)
- [NOG protein co-treated with trichostatin A co-treated with dorsomorphin co-treated with 4-(5-benzo(1,3)dioxol-5-yl-4-pyridin-2-yl-1H-imidazol-2-yl)benzamide] results in decreased expression of ZNF226 mRNA (PMID 27188386)
- [NOG protein co-treated with trichostatin A co-treated with dorsomorphin co-treated with 4-(5-benzo(1,3)dioxol-5-yl-4-pyridin-2-yl-1H-imidazol-2-yl)benzamide] results in decreased expression of ZNF22 mRNA (PMID 27188386)
- [NOG protein co-treated with trichostatin A co-treated with dorsomorphin co-treated with 4-(5-benzo(1,3)dioxol-5-yl-4-pyridin-2-yl-1H-imidazol-2-yl)benzamide] results in decreased expression of ZNF254 mRNA (PMID 27188386)
- [NOG protein co-treated with trichostatin A co-treated with dorsomorphin co-treated with 4-(5-benzo(1,3)dioxol-5-yl-4-pyridin-2-yl-1H-imidazol-2-yl)benzamide] results in decreased expression of ZNF287 mRNA (PMID 27188386)
- [NOG protein co-treated with trichostatin A co-treated with dorsomorphin co-treated with 4-(5-benzo(1,3)dioxol-5-yl-4-pyridin-2-yl-1H-imidazol-2-yl)benzamide] results in decreased expression of ZNF385B mRNA (PMID 27188386)
- [NOG protein co-treated with trichostatin A co-treated with dorsomorphin co-treated with 4-(5-benzo(1,3)dioxol-5-yl-4-pyridin-2-yl-1H-imidazol-2-yl)benzamide] results in decreased expression of ZNF385D mRNA (PMID 27188386)
- [NOG protein co-treated with trichostatin A co-treated with dorsomorphin co-treated with 4-(5-benzo(1,3)dioxol-5-yl-4-pyridin-2-yl-1H-imidazol-2-yl)benzamide] results in decreased expression of ZNF397 mRNA (PMID 27188386)
- [NOG protein co-treated with trichostatin A co-treated with dorsomorphin co-treated with 4-(5-benzo(1,3)dioxol-5-yl-4-pyridin-2-yl-1H-imidazol-2-yl)benzamide] results in decreased expression of ZNF415 mRNA (PMID 27188386)
- [NOG protein co-treated with trichostatin A co-treated with dorsomorphin co-treated with 4-(5-benzo(1,3)dioxol-5-yl-4-pyridin-2-yl-1H-imidazol-2-yl)benzamide] results in decreased expression of ZNF436-AS1 mRNA (PMID 27188386)
- [NOG protein co-treated with trichostatin A co-treated with dorsomorphin co-treated with 4-(5-benzo(1,3)dioxol-5-yl-4-pyridin-2-yl-1H-imidazol-2-yl)benzamide] results in decreased expression of ZNF436 mRNA (PMID 27188386)
- [NOG protein co-treated with trichostatin A co-treated with dorsomorphin co-treated with 4-(5-benzo(1,3)dioxol-5-yl-4-pyridin-2-yl-1H-imidazol-2-yl)benzamide] results in decreased expression of ZNF439 mRNA (PMID 27188386)
- [NOG protein co-treated with trichostatin A co-treated with dorsomorphin co-treated with 4-(5-benzo(1,3)dioxol-5-yl-4-pyridin-2-yl-1H-imidazol-2-yl)benzamide] results in decreased expression of ZNF43 mRNA (PMID 27188386)
- [NOG protein co-treated with trichostatin A co-treated with dorsomorphin co-treated with 4-(5-benzo(1,3)dioxol-5-yl-4-pyridin-2-yl-1H-imidazol-2-yl)benzamide] results in decreased expression of ZNF441 mRNA (PMID 27188386)
- [NOG protein co-treated with trichostatin A co-treated with dorsomorphin co-treated with 4-(5-benzo(1,3)dioxol-5-yl-4-pyridin-2-yl-1H-imidazol-2-yl)benzamide] results in decreased expression of ZNF503 mRNA (PMID 27188386)
- [NOG protein co-treated with trichostatin A co-treated with dorsomorphin co-treated with 4-(5-benzo(1,3)dioxol-5-yl-4-pyridin-2-yl-1H-imidazol-2-yl)benzamide] results in decreased expression of ZNF518B mRNA (PMID 27188386)
- [NOG protein co-treated with trichostatin A co-treated with dorsomorphin co-treated with 4-(5-benzo(1,3)dioxol-5-yl-4-pyridin-2-yl-1H-imidazol-2-yl)benzamide] results in decreased expression of ZNF521 mRNA (PMID 27188386)
- [NOG protein co-treated with trichostatin A co-treated with dorsomorphin co-treated with 4-(5-benzo(1,3)dioxol-5-yl-4-pyridin-2-yl-1H-imidazol-2-yl)benzamide] results in decreased expression of ZNF529 mRNA (PMID 27188386)
- [NOG protein co-treated with trichostatin A co-treated with dorsomorphin co-treated with 4-(5-benzo(1,3)dioxol-5-yl-4-pyridin-2-yl-1H-imidazol-2-yl)benzamide] results in decreased expression of ZNF532 mRNA (PMID 27188386)
- [NOG protein co-treated with trichostatin A co-treated with dorsomorphin co-treated with 4-(5-benzo(1,3)dioxol-5-yl-4-pyridin-2-yl-1H-imidazol-2-yl)benzamide] results in decreased expression of ZNF555 mRNA (PMID 27188386)
- [NOG protein co-treated with trichostatin A co-treated with dorsomorphin co-treated with 4-(5-benzo(1,3)dioxol-5-yl-4-pyridin-2-yl-1H-imidazol-2-yl)benzamide] results in decreased expression of ZNF564 mRNA (PMID 27188386)
- [NOG protein co-treated with trichostatin A co-treated with dorsomorphin co-treated with 4-(5-benzo(1,3)dioxol-5-yl-4-pyridin-2-yl-1H-imidazol-2-yl)benzamide] results in decreased expression of ZNF567 mRNA (PMID 27188386)
- [NOG protein co-treated with trichostatin A co-treated with dorsomorphin co-treated with 4-(5-benzo(1,3)dioxol-5-yl-4-pyridin-2-yl-1H-imidazol-2-yl)benzamide] results in decreased expression of ZNF569 mRNA (PMID 27188386)
- [NOG protein co-treated with trichostatin A co-treated with dorsomorphin co-treated with 4-(5-benzo(1,3)dioxol-5-yl-4-pyridin-2-yl-1H-imidazol-2-yl)benzamide] results in decreased expression of ZNF608 mRNA (PMID 27188386)
- [NOG protein co-treated with trichostatin A co-treated with dorsomorphin co-treated with 4-(5-benzo(1,3)dioxol-5-yl-4-pyridin-2-yl-1H-imidazol-2-yl)benzamide] results in decreased expression of ZNF638 mRNA (PMID 27188386)
- [NOG protein co-treated with trichostatin A co-treated with dorsomorphin co-treated with 4-(5-benzo(1,3)dioxol-5-yl-4-pyridin-2-yl-1H-imidazol-2-yl)benzamide] results in decreased expression of ZNF655 mRNA (PMID 27188386)
- [NOG protein co-treated with trichostatin A co-treated with dorsomorphin co-treated with 4-(5-benzo(1,3)dioxol-5-yl-4-pyridin-2-yl-1H-imidazol-2-yl)benzamide] results in decreased expression of ZNF658 mRNA (PMID 27188386)
- [NOG protein co-treated with trichostatin A co-treated with dorsomorphin co-treated with 4-(5-benzo(1,3)dioxol-5-yl-4-pyridin-2-yl-1H-imidazol-2-yl)benzamide] results in decreased expression of ZNF660 mRNA (PMID 27188386)
- [NOG protein co-treated with trichostatin A co-treated with dorsomorphin co-treated with 4-(5-benzo(1,3)dioxol-5-yl-4-pyridin-2-yl-1H-imidazol-2-yl)benzamide] results in decreased expression of ZNF706 mRNA (PMID 27188386)
- [NOG protein co-treated with trichostatin A co-treated with dorsomorphin co-treated with 4-(5-benzo(1,3)dioxol-5-yl-4-pyridin-2-yl-1H-imidazol-2-yl)benzamide] results in decreased expression of ZNF718 mRNA (PMID 27188386)
- [NOG protein co-treated with trichostatin A co-treated with dorsomorphin co-treated with 4-(5-benzo(1,3)dioxol-5-yl-4-pyridin-2-yl-1H-imidazol-2-yl)benzamide] results in decreased expression of ZNF763 mRNA (PMID 27188386)
- [NOG protein co-treated with trichostatin A co-treated with dorsomorphin co-treated with 4-(5-benzo(1,3)dioxol-5-yl-4-pyridin-2-yl-1H-imidazol-2-yl)benzamide] results in decreased expression of ZNF776 mRNA (PMID 27188386)
- [NOG protein co-treated with trichostatin A co-treated with dorsomorphin co-treated with 4-(5-benzo(1,3)dioxol-5-yl-4-pyridin-2-yl-1H-imidazol-2-yl)benzamide] results in decreased expression of ZNF93 mRNA (PMID 27188386)
- [NOG protein co-treated with trichostatin A co-treated with dorsomorphin co-treated with 4-(5-benzo(1,3)dioxol-5-yl-4-pyridin-2-yl-1H-imidazol-2-yl)benzamide] results in decreased expression of ZRANB2 mRNA (PMID 27188386)
- [NOG protein co-treated with trichostatin A co-treated with dorsomorphin co-treated with 4-(5-benzo(1,3)dioxol-5-yl-4-pyridin-2-yl-1H-imidazol-2-yl)benzamide] results in decreased expression of ZSCAN16 mRNA (PMID 27188386)
- [NOG protein co-treated with trichostatin A co-treated with dorsomorphin co-treated with 4-(5-benzo(1,3)dioxol-5-yl-4-pyridin-2-yl-1H-imidazol-2-yl)benzamide] results in decreased expression of ZSCAN23 mRNA (PMID 27188386)
- [NOG protein co-treated with trichostatin A co-treated with dorsomorphin co-treated with 4-(5-benzo(1,3)dioxol-5-yl-4-pyridin-2-yl-1H-imidazol-2-yl)benzamide] results in increased expression of NOG mRNA (PMID 27188386, 27188386)
- [NOG protein co-treated with trichostatin A co-treated with dorsomorphin co-treated with 4-(5-benzo(1,3)dioxol-5-yl-4-pyridin-2-yl-1H-imidazol-2-yl)benzamide] results in increased expression of NOP16 mRNA (PMID 27188386)
- [NOG protein co-treated with trichostatin A co-treated with dorsomorphin co-treated with 4-(5-benzo(1,3)dioxol-5-yl-4-pyridin-2-yl-1H-imidazol-2-yl)benzamide] results in increased expression of NOTCH2NLA mRNA (PMID 27188386)
- [NOG protein co-treated with trichostatin A co-treated with dorsomorphin co-treated with 4-(5-benzo(1,3)dioxol-5-yl-4-pyridin-2-yl-1H-imidazol-2-yl)benzamide] results in increased expression of NPNT mRNA (PMID 27188386)
- [NOG protein co-treated with trichostatin A co-treated with dorsomorphin co-treated with 4-(5-benzo(1,3)dioxol-5-yl-4-pyridin-2-yl-1H-imidazol-2-yl)benzamide] results in increased expression of NPPB mRNA (PMID 27188386)
- [NOG protein co-treated with trichostatin A co-treated with dorsomorphin co-treated with 4-(5-benzo(1,3)dioxol-5-yl-4-pyridin-2-yl-1H-imidazol-2-yl)benzamide] results in increased expression of NPR3 mRNA (PMID 27188386)
- [NOG protein co-treated with trichostatin A co-treated with dorsomorphin co-treated with 4-(5-benzo(1,3)dioxol-5-yl-4-pyridin-2-yl-1H-imidazol-2-yl)benzamide] results in increased expression of NPTX2 mRNA (PMID 27188386)
- [NOG protein co-treated with trichostatin A co-treated with dorsomorphin co-treated with 4-(5-benzo(1,3)dioxol-5-yl-4-pyridin-2-yl-1H-imidazol-2-yl)benzamide] results in increased expression of NPY mRNA (PMID 27188386)
- [NOG protein co-treated with trichostatin A co-treated with dorsomorphin co-treated with 4-(5-benzo(1,3)dioxol-5-yl-4-pyridin-2-yl-1H-imidazol-2-yl)benzamide] results in increased expression of NQO1 mRNA (PMID 27188386)
- [NOG protein co-treated with trichostatin A co-treated with dorsomorphin co-treated with 4-(5-benzo(1,3)dioxol-5-yl-4-pyridin-2-yl-1H-imidazol-2-yl)benzamide] results in increased expression of NR2F1 mRNA (PMID 27188386)
- [NOG protein co-treated with trichostatin A co-treated with dorsomorphin co-treated with 4-(5-benzo(1,3)dioxol-5-yl-4-pyridin-2-yl-1H-imidazol-2-yl)benzamide] results in increased expression of NRIP1 mRNA (PMID 27188386)
- [NOG protein co-treated with trichostatin A co-treated with dorsomorphin co-treated with 4-(5-benzo(1,3)dioxol-5-yl-4-pyridin-2-yl-1H-imidazol-2-yl)benzamide] results in increased expression of NRP1 mRNA (PMID 27188386)
- [NOG protein co-treated with trichostatin A co-treated with dorsomorphin co-treated with 4-(5-benzo(1,3)dioxol-5-yl-4-pyridin-2-yl-1H-imidazol-2-yl)benzamide] results in increased expression of NRP2 mRNA (PMID 27188386)
- [NOG protein co-treated with trichostatin A co-treated with dorsomorphin co-treated with 4-(5-benzo(1,3)dioxol-5-yl-4-pyridin-2-yl-1H-imidazol-2-yl)benzamide] results in increased expression of NTM mRNA (PMID 27188386)
- [NOG protein co-treated with trichostatin A co-treated with dorsomorphin co-treated with 4-(5-benzo(1,3)dioxol-5-yl-4-pyridin-2-yl-1H-imidazol-2-yl)benzamide] results in increased expression of NUDT4 mRNA (PMID 27188386)
- [NOG protein co-treated with trichostatin A co-treated with dorsomorphin co-treated with 4-(5-benzo(1,3)dioxol-5-yl-4-pyridin-2-yl-1H-imidazol-2-yl)benzamide] results in increased expression of OLFML3 mRNA (PMID 27188386)
- [NOG protein co-treated with trichostatin A co-treated with dorsomorphin co-treated with 4-(5-benzo(1,3)dioxol-5-yl-4-pyridin-2-yl-1H-imidazol-2-yl)benzamide] results in increased expression of OPCML mRNA (PMID 27188386)
- [NOG protein co-treated with trichostatin A co-treated with dorsomorphin co-treated with 4-(5-benzo(1,3)dioxol-5-yl-4-pyridin-2-yl-1H-imidazol-2-yl)benzamide] results in increased expression of OPN3 mRNA (PMID 27188386)
- [NOG protein co-treated with trichostatin A co-treated with dorsomorphin co-treated with 4-(5-benzo(1,3)dioxol-5-yl-4-pyridin-2-yl-1H-imidazol-2-yl)benzamide] results in increased expression of OSBPL10 mRNA (PMID 27188386)
- [NOG protein co-treated with trichostatin A co-treated with dorsomorphin co-treated with 4-(5-benzo(1,3)dioxol-5-yl-4-pyridin-2-yl-1H-imidazol-2-yl)benzamide] results in increased expression of P4HA2 mRNA (PMID 27188386)
- [NOG protein co-treated with trichostatin A co-treated with dorsomorphin co-treated with 4-(5-benzo(1,3)dioxol-5-yl-4-pyridin-2-yl-1H-imidazol-2-yl)benzamide] results in increased expression of PADI2 mRNA (PMID 27188386)
- [NOG protein co-treated with trichostatin A co-treated with dorsomorphin co-treated with 4-(5-benzo(1,3)dioxol-5-yl-4-pyridin-2-yl-1H-imidazol-2-yl)benzamide] results in increased expression of PALM2AKAP2 mRNA (PMID 27188386)
- [NOG protein co-treated with trichostatin A co-treated with dorsomorphin co-treated with 4-(5-benzo(1,3)dioxol-5-yl-4-pyridin-2-yl-1H-imidazol-2-yl)benzamide] results in increased expression of PATJ mRNA (PMID 27188386)
- [NOG protein co-treated with trichostatin A co-treated with dorsomorphin co-treated with 4-(5-benzo(1,3)dioxol-5-yl-4-pyridin-2-yl-1H-imidazol-2-yl)benzamide] results in increased expression of PAX3 mRNA (PMID 27188386)
- [NOG protein co-treated with trichostatin A co-treated with dorsomorphin co-treated with 4-(5-benzo(1,3)dioxol-5-yl-4-pyridin-2-yl-1H-imidazol-2-yl)benzamide] results in increased expression of PAX7 mRNA (PMID 27188386)
- [NOG protein co-treated with trichostatin A co-treated with dorsomorphin co-treated with 4-(5-benzo(1,3)dioxol-5-yl-4-pyridin-2-yl-1H-imidazol-2-yl)benzamide] results in increased expression of PCBP4 mRNA (PMID 27188386)
- [NOG protein co-treated with trichostatin A co-treated with dorsomorphin co-treated with 4-(5-benzo(1,3)dioxol-5-yl-4-pyridin-2-yl-1H-imidazol-2-yl)benzamide] results in increased expression of PCDH10 mRNA (PMID 27188386)
- [NOG protein co-treated with trichostatin A co-treated with dorsomorphin co-treated with 4-(5-benzo(1,3)dioxol-5-yl-4-pyridin-2-yl-1H-imidazol-2-yl)benzamide] results in increased expression of PCDH7 mRNA (PMID 27188386)
- [NOG protein co-treated with trichostatin A co-treated with dorsomorphin co-treated with 4-(5-benzo(1,3)dioxol-5-yl-4-pyridin-2-yl-1H-imidazol-2-yl)benzamide] results in increased expression of PCDH8 mRNA (PMID 27188386)
- [NOG protein co-treated with trichostatin A co-treated with dorsomorphin co-treated with 4-(5-benzo(1,3)dioxol-5-yl-4-pyridin-2-yl-1H-imidazol-2-yl)benzamide] results in increased expression of PCDH9 mRNA (PMID 27188386)
- [NOG protein co-treated with trichostatin A co-treated with dorsomorphin co-treated with 4-(5-benzo(1,3)dioxol-5-yl-4-pyridin-2-yl-1H-imidazol-2-yl)benzamide] results in increased expression of PCOLCE2 mRNA (PMID 27188386)
- [NOG protein co-treated with trichostatin A co-treated with dorsomorphin co-treated with 4-(5-benzo(1,3)dioxol-5-yl-4-pyridin-2-yl-1H-imidazol-2-yl)benzamide] results in increased expression of PDE3A mRNA (PMID 27188386)
